IGLV1-47: pathway-derived functional interactions
Reactome functional interaction network. Organism: Homo sapiens.

- IGLV1-47 acts on [catalysis, same complex, shared input] VAV2, VAV3.
- IGLV1-47 acts on [catalysis] C2, C4A, C4B, GAB2, GRAP2, ITK, LAT, LAT2, LCP2, PRKCQ, RAC1, SHC1, TEC.
- IGLV1-47 acts on and is acted on by [activation, catalysis, same complex, shared input] C1QA, C1QB, C1QC.
- IGLV1-47 acts on and is acted on by [catalysis, same complex, shared input] BLNK, BTK, CD247, CD3G, CD79A, CD79B, FCGR1A, FCGR2A, FCGR3A, GRB2, IGHD, IGHG1, IGHG2, IGHG3, IGHG4, IGHM, IGHV, IGHV1-2, IGHV1-46, IGHV1-69, IGHV2-5, IGHV2-70, IGHV3-11, IGHV3-13, IGHV3-23, IGHV3-30, IGHV3-33, IGHV3-48, IGHV3-53, IGHV3-7, IGHV3-9, IGHV4-34, IGHV4-39, IGHV4-59, IGHV7-81, IGLC1, IGLC2, IGLC3, IGLC6, IGLC7, NCK1, PLCG1, PLCG2, SH3KBP1, SOS1, VAV1.
- IGLV1-47 acts on and is acted on by [catalysis, shared input] IGKC, IGKV1-12, IGKV1-16, IGKV1-17, IGKV1-33, IGKV1-39, IGKV1-5, IGKV1D-12, IGKV1D-16, IGKV2-29, IGKV2-30, IGKV2D-28, IGKV2D-30, IGKV2D-40, IGKV3-11, IGKV3-15, IGKV3-20, IGKV3D-20, IGKV4-1, IGKV5-2, IGLV, IGLV1-40, IGLV1-44, IGLV1-51, IGLV2-11, IGLV2-14, IGLV2-23, IGLV2-8, IGLV3-1, IGLV3-19, IGLV3-21, IGLV3-25, IGLV3-27, IGLV6-57, IGLV7-43, V1-11, V1-13, V1-16, V1-20, V1-3, V1-5, V1-7, V1-9, V2-11, V2-15, V2-17, V2-19, V2-8, V3-2, V3-3, V3-4, V4-1, V4-2, V4-6, V5-1, V5-4, V5-6.
- IGLV1-47 inhibits (-) and is acted on by [catalysis, inhibition, same complex] LYN.
- IGLV1-47 inhibits (-) and is acted on by [catalysis, inhibition] BLK, FYN.
- IGLV1-47 is acted on by [activation] CRP.
- IGLV1-47 is acted on by [catalysis, inhibition, same complex, shared input] SYK.
- IGLV1-47 is acted on by [catalysis] FGR, HCK, SRC, YES1.
- IGLV1-47 is functionally linked, without direction, to [same complex, same reaction, shared input] CD22, PTPN6.
- IGLV1-47 is functionally linked, without direction, to [same complex, shared input] CRK, DOCK1, ELMO1, ELMO2, FCAMR, FCER1A, FCER1G, FCGR2B, MS4A2, PIK3CA, PIK3CB, PIK3R1, PIK3R2, SERPING1.
- IGLV1-47 is functionally linked, without direction, to [same complex] AMBP, C1R, C1S, IGHA1, IGHA2, IGHE, JCHAIN.
- IGLV1-47 is functionally linked, without direction, to [shared input] ACTR2, ACTR3, ARPC1A, ARPC1B, ARPC2, ARPC3, ARPC4, ARPC5, MYH2, MYO1C.